# ATP-dependent Clp protease ATP-binding subunit ClpX (clpX, b0438, UniProt P0A6H1)

Organism: Escherichia coli K-12 MG1655
General function: viral process
Specific function: ATP-dependent specificity component of the Clp protease. Uses cycles of ATP binding and hydrolysis to unfold proteins and translocate them to the ClpP protease. It directs the protease to specific substrates both with and without the help of adapter proteins such as SspB. Participates in the final steps of RseA-sigma-E degradation, liberating sigma-E to induce the extracytoplasmic-stress response. It may bind to the lambda O substrate protein and present it to the ClpP protease in a form that can be recognized and readily hydrolyzed by ClpP. Can perform chaperone functions in the absence of ClpP.

## Gene Ontology
Function: ATP binding; ATP-dependent peptidase activity; ATPase activity; cell division; identical protein binding; protein folding; protein unfolding; proteolysis; viral process; zinc ion binding